Reaction: syn-Stemoden-19-oate + 3 Flavin + 4 H2O = stemod-13(17)-ene + 3 Reduced flavin + 3 O2
Not balanced or not checked.
Compounds:
- syn-Stemoden-19-oate (MNXM21947; keggC:C20208), C20H30O2, charge 0, SMILES C=C1CC[C@@]23C[C@@H]1C[C@@H]2CC[C@@H]1[C@]3(C)CCC[C@]1(C)C(=O)O
- Flavin (MNXM729101; seedM:cpd11630), C12H9N4O2*, charge 0, SMILES [*]N1C2=CC(C)=C(C)C=C2N=C2C(=O)NC(=O)N=C21
- H2O (WATER; mnx:WATER), H2O, charge 0, SMILES [H]O[H]
- stemod-13(17)-ene (MNXM4830; chebi:50068), C20H32, charge 0, SMILES C=C1CC[C@@]23C[C@@H]1C[C@@H]2CC[C@H]1C(C)(C)CCC[C@@]13C
- Reduced flavin (MNXM728242; seedM:cpd21035), C12H11N4O2*, charge 0, SMILES [*]N1C2=CC(C)=C(C)C=C2NC2C(=O)NC(=O)N=C21
- O2 (MNXM735438; chebi:15379), O2, charge 0, SMILES O=O

The same reaction in each source database:
- ModelSEED: 3 O2 + Stemod-13(17)-ene + 3 Reduced flavin = 4 H2O + 4 H+ + 3 Flavin + syn-Stemoden-19-oate

Names: 9beta-pimara-7,15-diene oxidase
EC numbers: 1.14.14.111 (9beta-pimara-7,15-diene oxidase)
Source identifiers: ModelSEED rxn41996
MetaNetX MNXR184358
